benzenesulfonate degradation

Source: MetaCyc pathway diagram

Processes:
1. O2 + benzenesulfonate + NADH => NAD+ + sulfite + catechol
   catalysed by: benzenesulfonate dioxygenase system / 4-toluenesulfonate dioxygenase system (benzenesulfonate dioxygenase system, oxygenase component, benzenesulfonate dioxygenase system, reductase component); 2ASDOS (orthanilate dioxygenase system, reductase component, orthanilate dioxygenase system, oxygenase component)

Identifier: DESULFONATION-PWY
